Pathway figure: Score of DNA damage repair pathway with the predictive ability for chemotherapy and immunotherapy is strongly associated with immune signaling pathway in pan-cancer
Paper: A score of DNA damage repair pathway with the predictive ability for chemotherapy and immunotherapy is strongly associated with immune signaling pathway in pan-cancer. Ke Ding, et al. Front Immunol. 2022;13:943090. PMC9445361, F6
Text mining of the figure suggests these Homo sapiens genes: FCRL4, COL2A1, CD4, MAGEA4, TNF

Caption: Possible mechanism underlying the difference in the efficacy of chemotherapy and immunotherapy in cancer patients with different TR-DDR scores. (A) The high-TR-DDR tumor microenvironment (TME) improves therapeutic effect through enhancing antitumor immunity of tumor-infiltrating lymphocytes (CD8+ T cells, CD4+ T cells), DCs, and M1-like macrophages, while low-TR-DDR tumor microenvironment has stronger ability of invasion and metastasis with an increasing number of Monocytes and M2-like macrophages. In high-TR-DDR tumors, CD8+ T cells exert cytotoxic effects through secreting TNF, perforin, and granzymes, and CD4+ T cells further activate other immune cells by secreting IL-1, IL-6, IFN-γ, and other cytokines, in which IL-1 and IL-6 play important roles to polarize macrophages toward M1 type with antitumor functions. Additionally, DCs promote tumor immunity through antigen processing and presentation. In contrast, VEGF-rich TME for low-TR-DDR tumors promotes M2 polarization of macrophages, which inhibits T cell (CD8+ T cells, CD4+ T cells) and antigen-presenting cells (DCs) function. In addition, recruitment and activation of Monocytes also could facilitate tumorigenesis by promoting immune suppression, angiogenesis, and tumor cell intravasation into the vasculature. (B) COL2A1, MAGEA4, FCRL4, and ZIC1 possibly play roles in DDR function and immune microenvironment. COL2A1 and ZIC1 could suppress cancer metastasis by regulating cell signaling pathways and the Wnt signaling pathway respectively. MAGEA4 exerts function in the TLS pathway, promoting genomic instability and tumor immunity. FCRL4+ B cell is capable of aborting B cell receptor-mediating signaling and proliferation, and producing TNF. The deep investigations of mechanisms of these DEGs at molecular levels have not been reported.
